Bcl9: innate immunity interactions
Curated in InnateDB. Organism: Mus musculus.

Bcl9 interacts with Il9 (physical association; Il9 dna). chromatin immunoprecipitation array, T-helper 9 cell, spleen, PMID 24550509